lipopolysaccharide, Escherichia coli O111 B4
Solea senegalensis, Comparative Toxicogenomics Database, MeSH C440499

Lipopolysaccharide, Escherichia coli O111 B4 results in increased expression of mRNA:
- ARF5, BCL3, C3, C7, COPB1, COPE, HSPA4B, NARS1, PSMA1, PSMA6, PSMA7, PSMB1, PSMB5, PSMC5, PSMD3, PSMD6, PTGES3A, SEC22BB, SNU13B, STEAP4, TANK, TMED7 (PMID 19264136)

Lipopolysaccharide, Escherichia coli O111 B4 results in decreased expression of mRNA:
- CPA1, GSTA1, MGST1 (PMID 19264136)
